ML-792
Homo sapiens, Comparative Toxicogenomics Database, MeSH C000716071

Interactions in context:
- ML-792 inhibits the reaction [Arsenic results in decreased expression of FTO protein] (PMID 38723480)
- ML-792 promotes the reaction [FTO protein inhibits the reaction [Arsenic results in increased expression of GCLM protein]] (PMID 38723480)
- ML-792 promotes the reaction [FTO protein inhibits the reaction [Arsenic results in increased expression of H2AX protein]] (PMID 38723480)
- ML-792 promotes the reaction [FTO protein inhibits the reaction [Arsenic results in increased expression of HMOX1 protein]] (PMID 38723480)
- ML-792 inhibits the reaction [Arsenic results in increased expression of GCLM protein] (PMID 38723480)
- ML-792 inhibits the reaction [Arsenic results in increased expression of H2AX protein] (PMID 38723480)
- ML-792 inhibits the reaction [Arsenic results in increased expression of HMOX1 protein] (PMID 38723480)
- ML-792 inhibits the reaction [Arsenic promotes the reaction [VCP protein binds to PML protein]] (PMID 36880596)

Effects on cell and tissue processes:
- ML-792 inhibits the reaction [[Arsenic results in increased detection of oxidative stress] which results in increased abundance of Reactive Oxygen Species], in Bronchi, Epithelial Cells, Cell Line, Transformed (PMID 38723480)
- ML-792 inhibits the reaction [[Arsenic results in increased detection of oxidative stress] which results in increased abundance of Superoxides], in Bronchi, Epithelial Cells, Cell Line, Transformed, Mitochondria (PMID 38723480)
- ML-792 inhibits the reaction [[Arsenic results in increased detection of oxidative stress] which results in increased DNA catabolic process, endonucleolytic], in Bronchi, Epithelial Cells, Cell Line, Transformed (PMID 38723480)
- ML-792 promotes the reaction [FTO protein inhibits the reaction [[Arsenic results in increased detection of oxidative stress] which results in increased abundance of Reactive Oxygen Species]], in Bronchi, Epithelial Cells, Cell Line, Transformed (PMID 38723480)
- ML-792 promotes the reaction [FTO protein inhibits the reaction [[Arsenic results in increased detection of oxidative stress] which results in increased abundance of Superoxides]], in Bronchi, Epithelial Cells, Cell Line, Transformed, Mitochondria (PMID 38723480)
- ML-792 affects protein sumoylation, in THP-1 Cells (PMID 35001170)
- [ML-792 affects protein sumoylation] which affects protein ubiquitination, in THP-1 Cells (PMID 35001170)
- [ML-792 affects protein sumoylation] which affects the sumoylation of PML protein, in THP-1 Cells (PMID 35001170)
- [ML-792 affects protein sumoylation] which affects the sumoylation of SP100 protein, in THP-1 Cells (PMID 35001170)
- ML-792 inhibits the reaction [Arsenic affects regulation of mitochondrial membrane potential], in Bronchi, Epithelial Cells, Cell Line, Transformed, Mitochondria (PMID 38723480)
- ML-792 promotes the reaction [FTO protein inhibits the reaction [Arsenic affects regulation of mitochondrial membrane potential]], in Bronchi, Epithelial Cells, Cell Line, Transformed, Mitochondria (PMID 38723480)
